Protein-protein interactions at synapses

Organism: Homo sapiens
Source: Reactome R-HSA-6794362

Part of: Neuronal System
Child pathways:
- Neurexins and neuroligins
- Receptor-type tyrosine-protein phosphatases
- Synaptic adhesion-like molecules

Synapses constitute highly specialized sites of asymmetric cell-cell adhesion and intercellular communication. Its formation involves the recruitment of presynaptic and postsynaptic molecules at newly formed contacts. Synapse assembly and maintenance invokes heterophilic presynaptic and postsynaptic transmembrane proteins that bind each other in the extracellular space and recruit additional proteins via their intracellular domains. Members of the cadherin and immunoglobulin (Ig) superfamilies are thought to mediate this function. Several molecules, including synaptic cell-adhesion molecule (SynCAM), N-cadherin, neural cell-adhesion molecule (NCAM), Eph receptor tyrosine kinases, and neuroligins and neurexins, have been implicated in synapse formation and maintenance (Dean & Dresbach 2006, Craig et al. 2006, Craig & Kang 2007, Sudhof 2008).
Evidence (PubMed): 18923512, 16337695, 16337696, 17299456, 17275284

Members (sub-pathways included) (88): APBA1, APBA2, APBA3, BEGAIN, CASK, DBNL, DLG1, DLG2, DLG3, DLG4, DLGAP1, DLGAP2, DLGAP3, DLGAP4, EPB41, EPB41L1, EPB41L2, EPB41L3, EPB41L5, FLOT1, FLOT2, GRIA1, GRIA3, GRIA4, GRIN1, GRIN2A, GRIN2B, GRIN2C, GRIN2D, GRM1, GRM5, HOMER1, HOMER2, HOMER3, IL1RAP, IL1RAPL1, IL1RAPL2, LIN7A, LIN7B, LIN7C, LRFN1, LRFN2, LRFN3, LRFN4, LRRC4B, LRRTM1, LRRTM2, LRRTM3, LRRTM4, NLGN1, NLGN2, NLGN3, NLGN4X, NLGN4Y, NRXN1, NRXN2, NRXN3, NTRK3, PDLIM5, PPFIA1, PPFIA2, PPFIA3, PPFIA4, PPFIBP1, PPFIBP2, PTPRD, PTPRF, PTPRS, RTN3, SHANK1, SHANK2, SHANK3, SHARPIN, SIPA1L1, SLITRK1, SLITRK2, SLITRK3, SLITRK4, SLITRK5, SLITRK6, STX1A, STXBP1, SYT1, SYT10, SYT12, SYT2, SYT7, SYT9